# TRIM72
Organism: Homo sapiens
Identifier: Q6ZMU5
Protein name: Tripartite motif-containing protein 72

Regulation collected from pathway and interaction resources:
- BIRC6+RPS27A complex activates TRIM72 [SIGNOR; PMID 34199813]
- BIRC6+UBA52 complex activates TRIM72 [SIGNOR; PMID 34199813]
- BIRC6+UBB complex activates TRIM72 [SIGNOR; PMID 34199813]
- BIRC6+UBC complex activates TRIM72 [SIGNOR; PMID 34199813]
- RPS27A+UBE2A complex activates TRIM72 [SIGNOR; PMID 34199813]
- RPS27A+UBE2B complex activates TRIM72 [SIGNOR; PMID 34199813]
- RPS27A+UBE2C complex activates TRIM72 [SIGNOR; PMID 34199813]
- RPS27A+UBE2D1 complex activates TRIM72 [SIGNOR; PMID 34199813]
- RPS27A+UBE2D2 complex activates TRIM72 [SIGNOR; PMID 34199813]
- RPS27A+UBE2D3 complex activates TRIM72 [SIGNOR; PMID 34199813]
- RPS27A+UBE2D4 complex activates TRIM72 [SIGNOR; PMID 34199813]
- RPS27A+UBE2E1 complex activates TRIM72 [SIGNOR; PMID 34199813]
- RPS27A+UBE2E2 complex activates TRIM72 [SIGNOR; PMID 34199813]
- RPS27A+UBE2E3 complex activates TRIM72 [SIGNOR; PMID 34199813]
- RPS27A+UBE2G1 complex activates TRIM72 [SIGNOR; PMID 34199813]
- RPS27A+UBE2G2 complex activates TRIM72 [SIGNOR; PMID 34199813]
- RPS27A+UBE2H complex activates TRIM72 [SIGNOR; PMID 34199813]
- RPS27A+UBE2I complex activates TRIM72 [SIGNOR; PMID 34199813]
- RPS27A+UBE2J1 complex activates TRIM72 [SIGNOR; PMID 34199813]
- RPS27A+UBE2J2 complex activates TRIM72 [SIGNOR; PMID 34199813]
- RPS27A+UBE2K complex activates TRIM72 [SIGNOR; PMID 34199813]
- RPS27A+UBE2L3 complex activates TRIM72 [SIGNOR; PMID 34199813]
- RPS27A+UBE2L5 complex activates TRIM72 [SIGNOR; PMID 34199813]
- RPS27A+UBE2L6 complex activates TRIM72 [SIGNOR; PMID 34199813]
- RPS27A+UBE2M complex activates TRIM72 [SIGNOR; PMID 34199813]
- RPS27A+UBE2N complex activates TRIM72 [SIGNOR; PMID 34199813]
- RPS27A+UBE2NL complex activates TRIM72 [SIGNOR; PMID 34199813]
- RPS27A+UBE2Q1 complex activates TRIM72 [SIGNOR; PMID 34199813]
- RPS27A+UBE2Q2 complex activates TRIM72 [SIGNOR; PMID 34199813]
- RPS27A+UBE2R2 complex activates TRIM72 [SIGNOR; PMID 34199813]
- RPS27A+UBE2S complex activates TRIM72 [SIGNOR; PMID 34199813]
- RPS27A+UBE2T complex activates TRIM72 [SIGNOR; PMID 34199813]
- RPS27A+UBE2U complex activates TRIM72 [SIGNOR; PMID 34199813]
- RPS27A+UBE2V1 complex activates TRIM72 [SIGNOR; PMID 34199813]
- RPS27A+UBE2V2 complex activates TRIM72 [SIGNOR; PMID 34199813]
- RPS27A+UBE2W complex activates TRIM72 [SIGNOR; PMID 34199813]
- RPS27A+UBE2Z complex activates TRIM72 [SIGNOR; PMID 34199813]
- UBA52+UBE2A complex activates TRIM72 [SIGNOR; PMID 34199813]
- UBA52+UBE2B complex activates TRIM72 [SIGNOR; PMID 34199813]
- UBA52+UBE2C complex activates TRIM72 [SIGNOR; PMID 34199813]
- UBA52+UBE2D1 complex activates TRIM72 [SIGNOR; PMID 34199813]
- UBA52+UBE2D2 complex activates TRIM72 [SIGNOR; PMID 34199813]
- UBA52+UBE2D3 complex activates TRIM72 [SIGNOR; PMID 34199813]
- UBA52+UBE2D4 complex activates TRIM72 [SIGNOR; PMID 34199813]
- UBA52+UBE2E1 complex activates TRIM72 [SIGNOR; PMID 34199813]
- UBA52+UBE2E2 complex activates TRIM72 [SIGNOR; PMID 34199813]
- UBA52+UBE2E3 complex activates TRIM72 [SIGNOR; PMID 34199813]
- UBA52+UBE2G1 complex activates TRIM72 [SIGNOR; PMID 34199813]
- UBA52+UBE2G2 complex activates TRIM72 [SIGNOR; PMID 34199813]
- UBA52+UBE2H complex activates TRIM72 [SIGNOR; PMID 34199813]
- UBA52+UBE2I complex activates TRIM72 [SIGNOR; PMID 34199813]
- UBA52+UBE2J1 complex activates TRIM72 [SIGNOR; PMID 34199813]
- UBA52+UBE2J2 complex activates TRIM72 [SIGNOR; PMID 34199813]
- UBA52+UBE2K complex activates TRIM72 [SIGNOR; PMID 34199813]
- UBA52+UBE2L3 complex activates TRIM72 [SIGNOR; PMID 34199813]
- UBA52+UBE2L5 complex activates TRIM72 [SIGNOR; PMID 34199813]
- UBA52+UBE2L6 complex activates TRIM72 [SIGNOR; PMID 34199813]
- UBA52+UBE2M complex activates TRIM72 [SIGNOR; PMID 34199813]
- UBA52+UBE2N complex activates TRIM72 [SIGNOR; PMID 34199813]
- UBA52+UBE2NL complex activates TRIM72 [SIGNOR; PMID 34199813]
- UBA52+UBE2Q1 complex activates TRIM72 [SIGNOR; PMID 34199813]
- UBA52+UBE2Q2 complex activates TRIM72 [SIGNOR; PMID 34199813]
- UBA52+UBE2R2 complex activates TRIM72 [SIGNOR; PMID 34199813]
- UBA52+UBE2S complex activates TRIM72 [SIGNOR; PMID 34199813]
- UBA52+UBE2T complex activates TRIM72 [SIGNOR; PMID 34199813]
- UBA52+UBE2U complex activates TRIM72 [SIGNOR; PMID 34199813]
- UBA52+UBE2V1 complex activates TRIM72 [SIGNOR; PMID 34199813]
- UBA52+UBE2V2 complex activates TRIM72 [SIGNOR; PMID 34199813]
- UBA52+UBE2W complex activates TRIM72 [SIGNOR; PMID 34199813]
- UBA52+UBE2Z complex activates TRIM72 [SIGNOR; PMID 34199813]
- UBB+UBE2A complex activates TRIM72 [SIGNOR; PMID 34199813]
- UBB+UBE2B complex activates TRIM72 [SIGNOR; PMID 34199813]
- UBB+UBE2C complex activates TRIM72 [SIGNOR; PMID 34199813]
- UBB+UBE2D1 complex activates TRIM72 [SIGNOR; PMID 34199813]
- UBB+UBE2D2 complex activates TRIM72 [SIGNOR; PMID 34199813]
- UBB+UBE2D3 complex activates TRIM72 [SIGNOR; PMID 34199813]
- UBB+UBE2D4 complex activates TRIM72 [SIGNOR; PMID 34199813]
- UBB+UBE2E1 complex activates TRIM72 [SIGNOR; PMID 34199813]
- UBB+UBE2E2 complex activates TRIM72 [SIGNOR; PMID 34199813]
- UBB+UBE2E3 complex activates TRIM72 [SIGNOR; PMID 34199813]
- UBB+UBE2G1 complex activates TRIM72 [SIGNOR; PMID 34199813]
- UBB+UBE2G2 complex activates TRIM72 [SIGNOR; PMID 34199813]
- UBB+UBE2H complex activates TRIM72 [SIGNOR; PMID 34199813]
- UBB+UBE2I complex activates TRIM72 [SIGNOR; PMID 34199813]
- UBB+UBE2J1 complex activates TRIM72 [SIGNOR; PMID 34199813]
- UBB+UBE2J2 complex activates TRIM72 [SIGNOR; PMID 34199813]
- UBB+UBE2K complex activates TRIM72 [SIGNOR; PMID 34199813]
- UBB+UBE2L3 complex activates TRIM72 [SIGNOR; PMID 34199813]
- UBB+UBE2L5 complex activates TRIM72 [SIGNOR; PMID 34199813]
- UBB+UBE2L6 complex activates TRIM72 [SIGNOR; PMID 34199813]
- UBB+UBE2M complex activates TRIM72 [SIGNOR; PMID 34199813]
- UBB+UBE2N complex activates TRIM72 [SIGNOR; PMID 34199813]
- UBB+UBE2NL complex activates TRIM72 [SIGNOR; PMID 34199813]
- UBB+UBE2Q1 complex activates TRIM72 [SIGNOR; PMID 34199813]
- UBB+UBE2Q2 complex activates TRIM72 [SIGNOR; PMID 34199813]
- UBB+UBE2R2 complex activates TRIM72 [SIGNOR; PMID 34199813]
- UBB+UBE2S complex activates TRIM72 [SIGNOR; PMID 34199813]
- UBB+UBE2T complex activates TRIM72 [SIGNOR; PMID 34199813]
- UBB+UBE2U complex activates TRIM72 [SIGNOR; PMID 34199813]
- UBB+UBE2V1 complex activates TRIM72 [SIGNOR; PMID 34199813]
- UBB+UBE2V2 complex activates TRIM72 [SIGNOR; PMID 34199813]
- UBB+UBE2W complex activates TRIM72 [SIGNOR; PMID 34199813]
- UBB+UBE2Z complex activates TRIM72 [SIGNOR; PMID 34199813]
- UBC+UBE2A complex activates TRIM72 [SIGNOR; PMID 34199813]
- UBC+UBE2B complex activates TRIM72 [SIGNOR; PMID 34199813]
- UBC+UBE2C complex activates TRIM72 [SIGNOR; PMID 34199813]
- UBC+UBE2D1 complex activates TRIM72 [SIGNOR; PMID 34199813]
- UBC+UBE2D2 complex activates TRIM72 [SIGNOR; PMID 34199813]
- UBC+UBE2D3 complex activates TRIM72 [SIGNOR; PMID 34199813]
- UBC+UBE2D4 complex activates TRIM72 [SIGNOR; PMID 34199813]
- UBC+UBE2E1 complex activates TRIM72 [SIGNOR; PMID 34199813]
- UBC+UBE2E2 complex activates TRIM72 [SIGNOR; PMID 34199813]
- UBC+UBE2E3 complex activates TRIM72 [SIGNOR; PMID 34199813]
- UBC+UBE2G1 complex activates TRIM72 [SIGNOR; PMID 34199813]
- UBC+UBE2G2 complex activates TRIM72 [SIGNOR; PMID 34199813]
- UBC+UBE2H complex activates TRIM72 [SIGNOR; PMID 34199813]
- UBC+UBE2I complex activates TRIM72 [SIGNOR; PMID 34199813]
- UBC+UBE2J1 complex activates TRIM72 [SIGNOR; PMID 34199813]
- UBC+UBE2J2 complex activates TRIM72 [SIGNOR; PMID 34199813]
- UBC+UBE2K complex activates TRIM72 [SIGNOR; PMID 34199813]
- UBC+UBE2L3 complex activates TRIM72 [SIGNOR; PMID 34199813]
- UBC+UBE2L5 complex activates TRIM72 [SIGNOR; PMID 34199813]
- UBC+UBE2L6 complex activates TRIM72 [SIGNOR; PMID 34199813]
- UBC+UBE2M complex activates TRIM72 [SIGNOR; PMID 34199813]
- UBC+UBE2N complex activates TRIM72 [SIGNOR; PMID 34199813]
- UBC+UBE2NL complex activates TRIM72 [SIGNOR; PMID 34199813]
- UBC+UBE2Q1 complex activates TRIM72 [SIGNOR; PMID 34199813]
- UBC+UBE2Q2 complex activates TRIM72 [SIGNOR; PMID 34199813]
- UBC+UBE2R2 complex activates TRIM72 [SIGNOR; PMID 34199813]
- UBC+UBE2S complex activates TRIM72 [SIGNOR; PMID 34199813]
- UBC+UBE2T complex activates TRIM72 [SIGNOR; PMID 34199813]
- UBC+UBE2U complex activates TRIM72 [SIGNOR; PMID 34199813]
- UBC+UBE2V1 complex activates TRIM72 [SIGNOR; PMID 34199813]
- UBC+UBE2V2 complex activates TRIM72 [SIGNOR; PMID 34199813]
- UBC+UBE2W complex activates TRIM72 [SIGNOR; PMID 34199813]
- UBC+UBE2Z complex activates TRIM72 [SIGNOR; PMID 34199813]
- Binding partners, no direction known: PPP3CA [BioGRID, HuRI; PMID 35324524]; TRIM72 [BioGRID, HINT, HuRI; PMID 36053137, 32055715, 36944613]

Intercellular roles and location: intracellular, plasma membrane